TSC2: pathway-derived functional interactions
Reactome functional interaction network. Organism: Homo sapiens.

TSC2 acts on [activation] DEPTOR, LAMTOR1, LAMTOR2, LAMTOR3, LAMTOR4, LAMTOR5, MAPKAP1, MLST8, MTOR, PRR5, RHEB, RICTOR, RPTOR, RRAGA, RRAGB, RRAGC, RRAGD, SLC38A9.
TSC2 is acted on by [activation, catalysis] AKT1.
TSC2 is acted on by [activation] GSK3B, MAPK1, MAPK11, MAPK14, MAPK3, MAPKAPK2, RPS6KA1.
TSC2 is acted on by [catalysis] AKT2, PRKAA1, PRKAA2, PRKAB1, PRKAB2, PRKAG1, PRKAG2, PRKAG3.
TSC2 is acted on by [expression control] EP300, ETS1, SIX5.
TSC2 is functionally linked, without direction, to [same complex, shared input] IKBKB, TBC1D7, TSC1.
TSC2 is inhibited by (-) [inhibition, same complex, shared input] SFN, YWHAB, YWHAE, YWHAG, YWHAH, YWHAQ, YWHAZ.
TSC2 is inhibited by (-) [inhibition, shared input] DDIT4.